# Zur regulon

Organism: Thermosipho melanesiensis BI429
Source: RegPrecise 3
Regulator type: Transcription factor
Regulation mode: repressor
Size: 4 genes in 1 operons
Method: comparative genomics reconstruction; positions are relative to the first gene's start codon

Regulated operons:
Operon zur-znuA-znuC-znuB
  Site: ATGCAAATGATTTGCATTTTCAA at -37 (score 6.7)
  zur (Tmel_0432): Zinc uptake transcriptional regulator, Fur family
  znuA (Tmel_0433): Zinc uptake ABC transport system, zinc-binding protein
  znuC (Tmel_0434): Zinc uptake ABC transport system, ATP-binding protein
  znuB (Tmel_0435): Zinc uptake ABC transport system, permease protein

Biological process: Zinc homeostasis
Effector: Zinc ion, (Zn2+)
Regulator family: FUR
Regulator locus tag: Tmel_0432
Regulog: Zur - Thermotogales
